Yilmaz2016 - Genome scale metabolic model - Caenorhabditis elegans (iCEL1273) (BioModels MODEL1604210000): Fructose and mannose metabolism
Organism: Caenorhabditis elegans
13 reactions and 17 genes.

1. ATP:D-mannose 6-phosphotransferase (RC01326)
   ATP + D-Mannose -> ADP + H+ + D-Mannose 6-phosphate  (cytosol)
   Genes: hxk-1 [F14B4.2] or hxk-2 [H25P06.1] or hxk-3 [Y77E11A.1]

2. D-mannose-6-phosphate aldose-ketose-isomerase (RC01819)
   D-Mannose 6-phosphate <-> D-Fructose 6-phosphate  (cytosol)
   Genes: C05C8.7 or ZK632.4

3. ATP:D-fructose-6-phosphate 2-phosphotransferase (RC02732)
   ATP + D-Fructose 6-phosphate -> ADP + D-Fructose 2,6-bisphosphate + H+  (cytosol)
   Genes: pfkb-1.2 or pfkb-1.1

4. D-Fructose-2,6-bisphosphate 2-phosphohydrolase (RC02731)
   D-Fructose 2,6-bisphosphate + H2O -> D-Fructose 6-phosphate + Phosphate  (cytosol)
   Genes: pfkb-1.1 or pfkb-1.2

5. D-mannose 6-phosphate 1,6-phosphomutase (RC01818)
   D-Mannose 1-phosphate <-> D-Mannose 6-phosphate  (cytosol)
   Genes: F52B11.2

6. D-sorbitol reductase (RC01787)
   D-Glucose + H+ + NADPH <-> NADP+ + D-Sorbitol  (cytosol)
   Genes: Y39G8B.1

7. D-sorbitol dehydrogenase (RC00875)
   NAD+ + D-Sorbitol <-> D-Fructose + H+ + NADH  (cytosol)
   Genes: R04B5.5 or R04B5.6

8. ATP:D-fructose 6-phosphotransferase (RC00867)
   ATP + D-Fructose -> ADP + D-Fructose 6-phosphate + H+  (cytosol)
   Genes: hxk-1 [F14B4.2] or hxk-2 [H25P06.1] or hxk-3 [Y77E11A.1]

9. GTP:alpha-D-mannose-1-phosphate guanylyltransferase (RC00885)
   GTP + H+ + D-Mannose 1-phosphate <-> GDP-D-mannose + Diphosphate  (cytosol)
   Genes: tag-335 or Y47D9A.1

10. GDP-mannose 4,6-hydro-lyase (GDP-4-dehydro-6-deoxy-D-mannose-forming) (RC00888)
   GDP-D-mannose -> GDP-4-dehydro-6-deoxy-D-mannose + H2O  (cytosol)
   Genes: bre-1 or gmd-2

11. GDP-L-fucose:NADP+ 4-oxidoreductase (3,5-epimerizing) (RC05692)
   GDP-4-dehydro-6-deoxy-D-mannose + H+ + NADPH <-> GDP-L-fucose + NADP+  (cytosol)
   Genes: ger-1

12. GDP:alpha-D-glucose 1-phosphate guanylyltransferase (RC09752)
   GDP-D-glucose + Phosphate <-> D-Glucose 1-phosphate + GDP + H+  (cytosol)
   Genes: mcp-1

13. GTP:alpha-D-glucose-1-phosphate guanylyltransferase (RCC0139)
   GTP + H+ + D-Glucose 1-phosphate <-> GDP-D-glucose + Diphosphate  (cytosol)
   Genes: tag-335 or Y47D9A.1

Genes: C05C8.7, ZK632.4, hxk-1, hxk-2, hxk-3, pfkb-1.1, pfkb-1.2, R04B5.5, R04B5.6, Y39G8B.1, F52B11.2, tag-335, Y47D9A.1, bre-1, gmd-2, ger-1, mcp-1